Simplified working model of chloroplast redox regulation
Thioredoxin-like2/2-Cys peroxiredoxin redox cascade supports oxidative thiol modulation in chloroplasts. Keisuke Yoshida, et al. Proc Natl Acad Sci U S A. 2018 Aug 28;115(35):E8296-E8304. PMC6126724, F7

Simplified working model of chloroplast redox regulation. (A) Classically recognized “light-side” reaction. In response to light-dependent excitation of electron transport chain (ETC), redox-regulated proteins are reduced via the FTR/Trx pathway. (B) Newly emerging “dark-side” reaction. Redox-regulated proteins are oxidized via the TrxL2/2CP pathway. Several other factors may also be involved in this process directly or indirectly. See the main text for details. Ox, oxidized form; Red, reduced form.
